MRPS27: pathway-derived functional interactions
Reactome functional interaction network. Organism: Homo sapiens.

MRPS27 acts on [catalysis, same complex, shared input] GADD45GIP1, MRPL1, MRPL10, MRPL11, MRPL12, MRPL13, MRPL14, MRPL15, MRPL16, MRPL17, MRPL18, MRPL19, MRPL2, MRPL20, MRPL21, MRPL22, MRPL23, MRPL24, MRPL27, MRPL28, MRPL3, MRPL30, MRPL32, MRPL33, MRPL34, MRPL35, MRPL36, MRPL37, MRPL38, MRPL39, MRPL4, MRPL40, MRPL41, MRPL42, MRPL43, MRPL44, MRPL45, MRPL46, MRPL47, MRPL48, MRPL49, MRPL50, MRPL51, MRPL52, MRPL53, MRPL54, MRPL55, MRPL57, MRPL58, MRPL9, OXA1L.
MRPS27 is functionally linked, without direction, to [same complex, shared input] GFM1, GFM2, MRRF, MTIF2, MTIF3, MTRF1L, TUFM.
MRPS27 is functionally linked, without direction, to [same complex] AURKAIP1, CHCHD1, DAP3, ERAL1, KGD4, MRPS10, MRPS11, MRPS12, MRPS14, MRPS15, MRPS16, MRPS17, MRPS18A, MRPS18B, MRPS18C, MRPS2, MRPS21, MRPS22, MRPS23, MRPS24, MRPS25, MRPS26, MRPS28, MRPS30, MRPS31, MRPS33, MRPS34, MRPS35, MRPS5, MRPS6, MRPS7, MRPS9, PTCD3.